Reaction: a cytosine6666 in apolipoprotein B mRNA (MNXM114619) + H(+) (MNXM1) + H2O (WATER) = a uracil6666 in apolipoprotein B mRNA (MNXM114631) + NH4(+) (MNXM729302)
Mass and charge balanced.
Compounds:
- a cytosine6666 in apolipoprotein B mRNA (MNXM114619; metacycM:Cytosine-6666-In-Apolipoprotein-B-mRNAs), C9H11N3O11P2*2, charge -2, SMILES [*]OP(=O)([O-])OC[C@H]1O[C@@H](N2C=CC(N)=NC2=O)[C@H](O)[C@@H]1OP(=O)([O-])O[*]
- H(+) (MNXM1; mnx:PROTON), H, charge 1, SMILES [H+]
- H2O (WATER; mnx:WATER), H2O, charge 0, SMILES [H]O[H]
- a uracil6666 in apolipoprotein B mRNA (MNXM114631; metacycM:Uracil-6666-apolipoprotein-B-mRNAs), C9H10N2O12P2*2, charge -2, SMILES [*]OP(=O)([O-])OC[C@H]1O[C@@H](N2C=CC(=O)NC2=O)[C@H](O)[C@@H]1OP(=O)([O-])O[*]
- NH4(+) (MNXM729302; chebi:28938), H4N, charge 1, SMILES [H][N+]([H])([H])[H]

The same reaction in each source database:
- MetaCyc: H+ + a cytosine6666 in apolipoprotein B mRNA + H2O => a uracil6666 in apolipoprotein B mRNA + ammonium

Names: apoB mRNA editing complex; apoB mRNA-editing enzyme catalytic polypeptide 1 (catalytic component of an RNA-editing complex); mRNA(cytosine6666) aminohydrolase; mRNA(cytosine(6666)) deaminase
EC numbers: 3.5.4.36 (mRNA(cytosine(6666)) deaminase)
Source identifiers: MetaCyc RXN-13994
MetaNetX MNXR118465
